A biochemical reaction

[Equation]
Anthracene + Oxygen + NADH + H+ <=> Anthracene-cis-1,2-dihydrodiol + NAD+

[Compounds]
  NAD+ (C00003, C21H28N7O14P2)
  NADH (C00004, C21H29N7O14P2)
  Oxygen (C00007, O2)
  H+ (C00080, H)
  Anthracene (C14315, C14H10)
  Anthracene-cis-1,2-dihydrodiol (C16203, C14H12O2)

[Substrate-product pairs]
  NAD+ / NADH (RC00001)
  Anthracene / Anthracene-cis-1,2-dihydrodiol (RC00091)

[Pathways]
  Polycyclic aromatic hydrocarbon degradation (map00624)
  Metabolic pathways (map01100)
  Microbial metabolism in diverse environments (map01120)

This reaction is anthracene,NADH:oxygen oxidoreductase (1,2-hydroxylating).
KEGG reaction R07704

[Enzymes]
  naphthalene 1,2-dioxygenase (EC 1.14.12.12)

[Orthologs]
  naphthalene 1,2-dioxygenase ferredoxin component (nahAb, nagAb, K14578)
  naphthalene 1,2-dioxygenase subunit alpha (nahAc, ndoB, K14579)
  naphthalene 1,2-dioxygenase subunit beta (nahAd, ndoC, K14580)
  naphthalene 1,2-dioxygenase ferredoxin reductase component (nahAa, nagAa, K14581)
